D 788-1 (cpd09179) in ModelSEED biochemistry

formula C27H29NO11, charge 0, mass 543.0; SMILES CC[C@@]1(O)C[C@H](O[C@H]2C[C@H]([NH3+])[C@H](O)[C@H](C)O2)C2=C(C(=O)c3c(c(O)c4c(O)cccc4c3O)C2=O)[C@H]1C(=O)[O-]; InChIKey KCVAAXVYLIDSOX-AGMCFEMXSA-N

Synonyms: (1R,2R,4S)-4-[(3-azaniumyl-2,3,6-trideoxy-alpha-L-lyxo-hexopyranosyl)oxy]-2-ethyl-2,5,7,12-tetrahydroxy-6,11-dioxo-1,2,3,4,6,11-hexahydrotetracene-1-carboxylate; 10-Carboxy-13-deoxycarminomycin; 10-carboxy-13-deoxycarminomycin

KEGG C12427; ChEBI 77077

Formed in:
- Rhodomycin D <=> D 788-1 (rxn04517)
Consumed in:
- H+ + D 788-1 => CO2 + 13-Deoxycarminomycin (rxn04518)
- H+ + Methanol + D 788-1 => H2O + Rhodomycin D (rxn39751)